# PRKCG
Organism: Homo sapiens
Modification: phosphorylation
Protein name: Protein kinase C gamma type

Substrates and sites (the sources may list a subunit or partner of the modifying enzyme):
1. ABCB1: Ser661 [HPRD, PhosphoSite, phosphoELM]; Ser667 [HPRD, PhosphoSite, phosphoELM]; Ser671 [HPRD, PhosphoSite, phosphoELM]
2. ADD2: Ser713 [HPRD, PhosphoSite, phosphoELM]; Ser726 [HPRD, PhosphoSite, phosphoELM]
3. ADD3: Ser693 [HPRD, PhosphoSite, phosphoELM]
4. ADRA2A: Ser247 [HPRD, PhosphoSite, phosphoELM]
5. ANXA1: Thr24 [phosphoELM]; Ser27 [HPRD, PhosphoSite, SIGNOR, phosphoELM; PMID 24103589]; Ser28 [PhosphoSite, phosphoELM]
6. ANXA2: Ser44 [HPRD, PhosphoSite, phosphoELM]
7. APLP2: Thr723 [HPRD, PhosphoSite, phosphoELM]
8. APTX: Thr125 [PhosphoSite, SIGNOR; PMID 19561170]
9. AQP1: Thr157 [PhosphoSite, phosphoELM]; Thr239 [PhosphoSite, phosphoELM]
10. ARHGEF7: Ser518 [PhosphoSite, REACH, SIGNOR; PMID 25009260]
11. ASGR2: Ser12 [HPRD, PhosphoSite, phosphoELM]
12. ATF2: Ser340 [PhosphoSite, phosphoELM]; Ser367 [PhosphoSite, phosphoELM]
13. BDKRB2: Ser373 [HPRD, PhosphoSite, phosphoELM]
14. C5AR1: Ser334 [PhosphoSite]
15. CANX: Ser583 [HPRD, PhosphoSite, phosphoELM]
16. CASR: Thr888 [HPRD, KEA; PMID 12356761, 12409307, 9694886]; Thr898 [HPRD, PhosphoSite, phosphoELM]
17. CD3G: Ser148 [PhosphoSite, phosphoELM]
18. CD44: Ser291 [phosphoELM]
19. CD5: Thr434 [HPRD, KEA, PhosphoSite, SIGNOR, phosphoELM; PMID 11123317]; Thr436 [HPRD, KEA, PhosphoSite, SIGNOR, phosphoELM; PMID 11123317]
20. CFTR: Ser686 [HPRD, PhosphoSite, phosphoELM]; Ser790 [HPRD, PhosphoSite, phosphoELM]
21. CHAT: Thr255 [KEA, PhosphoSite; PMID 15381704]; Ser346 [KEA, PhosphoSite; PMID 15381704]; Ser347 [KEA, PhosphoSite; PMID 15381704]; Thr373 [HPRD, KEA, PhosphoSite, SIGNOR; PMID 15381704]; Ser440 [KEA, PhosphoSite; PMID 15381704]; Ser464 [HPRD, KEA, PhosphoSite, SIGNOR; PMID 15381704]; Ser465 [HPRD, KEA, PhosphoSite, SIGNOR; PMID 15381704]; Ser476 [KEA, PhosphoSite; PMID 15381704]; Ser558 [HPRD, KEA, PhosphoSite, SIGNOR; PMID 15381704]; Ser594 [HPRD, KEA, PhosphoSite, SIGNOR; PMID 15381704]
22. CNP: Ser9 [PhosphoSite, phosphoELM]
23. CREBBP: Ser437 [HPRD, PhosphoSite, phosphoELM]
24. CYTH1: Ser394 [HPRD, PhosphoSite, phosphoELM]; Thr395 [HPRD, PhosphoSite, phosphoELM]
25. CYTH2: Ser391 [HPRD, KEA; PMID 10531036]; Ser392 [HPRD, KEA, PhosphoSite, SIGNOR, phosphoELM; PMID 10531036]
26. DAB2: Ser24 [HPRD, KEA, PhosphoSite, REACH, SIGNOR, phosphoELM; PMID 10542228, 11812785, 30845955]
27. DDX5: Ser557 [HPRD, phosphoELM]
28. DNAJC5: Ser10 [PhosphoSite]; Ser34 [PhosphoSite]
29. EEF1A1: Thr432 [HPRD, PhosphoSite, phosphoELM]
30. EGFR: Thr678 [HPRD, PhosphoSite, phosphoELM]
31. EIF4E: Ser209 [HPRD, KEA, SIGNOR; PMID 8662663, 11463832, 11723111, 12897141, 9155017, 95301551, 9878069]; Ser240 [HPRD, PhosphoSite, phosphoELM]
32. EWSR1: Ser272 [HPRD, PhosphoSite, phosphoELM]
33. F3: Ser285 [HPRD, PhosphoSite, phosphoELM]; Ser290 [HPRD, PhosphoSite, phosphoELM]
34. FGA: Ser576 [HPRD, phosphoELM]; Ser577 [HPRD, phosphoELM]; Ser578 [HPRD, phosphoELM]; Ser618 [HPRD, PhosphoSite, phosphoELM]
35. FSCN1: Ser39 [HPRD, PhosphoSite, phosphoELM]
36. GABRB1: Ser434 [phosphoELM]
37. GABRG2: Ser406 [HPRD, phosphoELM]
38. GFAP: Ser13 [HPRD, PhosphoSite, phosphoELM]; Ser17 [HPRD, PhosphoSite, phosphoELM]; Ser38 [HPRD, PhosphoSite, phosphoELM]
39. GJA1: Ser368 [HPRD, KEA, PhosphoSite, REACH, SIGNOR, Sparser, phosphoELM; PMID 10871288, 15459208, 15534005, 17612968]
40. GJB1: Ser229 [HPRD, PhosphoSite, phosphoELM]; Ser233 [HPRD, PhosphoSite, phosphoELM]
41. GNA15: Ser336 [HPRD, PhosphoSite, phosphoELM]
42. GNAZ: Ser16 [HPRD, PhosphoSite, phosphoELM]; Ser27 [HPRD, PhosphoSite, phosphoELM]
43. GRIA1: Ser859 [HPRD, PhosphoSite, phosphoELM]
44. GRIA4: Thr850 [HPRD, KEA, phosphoELM; PMID 17570479]; Ser862 [HPRD, PhosphoSite, SIGNOR, phosphoELM; PMID 12536214]
45. GRIN1: Ser890 [SIGNOR; PMID 15936117]; Ser910 [HPRD, phosphoELM]; Ser911 [HPRD, PhosphoSite, phosphoELM]
46. GRIN2B: Ser1303 [HPRD, KEA, PhosphoSite, SIGNOR, phosphoELM; PMID 11306676, 12147342, 8940188]; Ser1323 [HPRD, KEA, PhosphoSite, SIGNOR, phosphoELM; PMID 11306676]
47. GRK2: Ser29 [HPRD, KEA, PhosphoSite, Reactome, SIGNOR, phosphoELM; PMID 11042191]
48. GRM1: Thr695 [HPRD, phosphoELM]
49. GRM5: Ser840 [HPRD, KEA, SIGNOR; PMID 15894802]; Thr841 [SIGNOR; PMID 15894802]
50. GSK3A: Ser21 [HPRD, KEA, PhosphoSite, SIGNOR, phosphoELM; PMID 11035810, 11749387, 11884598, 12054501, 18691976, 19413330, 8524413]
51. GSK3B: Ser9 [HPRD, PhosphoSite, phosphoELM]
52. GSTP1: Ser43 [SIGNOR; PMID 15604283]; Ser185 [SIGNOR; PMID 15604283]
53. HABP4: Thr354 [HPRD, KEA, PhosphoSite, SIGNOR; PMID 14699138]; Thr375 [HPRD, KEA, PhosphoSite, SIGNOR; PMID 14699138]
54. HAND1: Ser98 [HPRD, PhosphoSite, phosphoELM]; Thr107 [HPRD, phosphoELM]; Ser109 [HPRD, phosphoELM]
55. HES1: Ser37 [HPRD, PhosphoSite, phosphoELM]; Ser38 [HPRD, PhosphoSite, phosphoELM]
56. HMGN1: Ser21 [HPRD, PhosphoSite, phosphoELM]; Ser25 [HPRD, PhosphoSite, phosphoELM]
57. HSP90AA1: Thr115 [PhosphoSite, SIGNOR; PMID 24117238]; Thr237 [PhosphoSite]; Thr425 [PhosphoSite, SIGNOR; PMID 24117238]; Thr547 [PhosphoSite]; Thr603 [PhosphoSite, SIGNOR; PMID 24117238]; Thr725 [PhosphoSite]
58. HSPB8: Ser14 [HPRD, PhosphoSite, phosphoELM]; Thr63 [HPRD, PhosphoSite, phosphoELM]
59. IL2RA: Ser268 [HPRD, PhosphoSite, phosphoELM]; Thr271 [HPRD, PhosphoSite, phosphoELM]
60. INSR: Thr1375 [HPRD, PhosphoSite, phosphoELM]
61. IRS1: Ser1101 [HPRD, KEA, PhosphoSite, phosphoELM; PMID 15364919, 17081983]
62. ITGB2: Ser745 [HPRD, PhosphoSite, phosphoELM]; Ser756 [HPRD, PhosphoSite, phosphoELM]; Thr758 [HPRD, PhosphoSite, phosphoELM]; Thr760 [HPRD, PhosphoSite, phosphoELM]
63. ITPKA: Thr311 [HPRD, PhosphoSite, phosphoELM]
64. KCNC4: Ser8 [KEA, PhosphoSite, phosphoELM; PMID 9649584]; Ser9 [KEA, PhosphoSite, phosphoELM; PMID 9649584]; Ser15 [KEA, PhosphoSite, phosphoELM; PMID 9649584]; Ser21 [KEA, PhosphoSite, phosphoELM; PMID 9649584]
65. KIR3DL1: Ser415 [PhosphoSite, SIGNOR; PMID 17911614]
66. KLF5: Ser153 [HPRD, PhosphoSite, phosphoELM]
67. KRT18: Ser53 [HPRD, PhosphoSite, phosphoELM]
68. LMNA: Ser5 [phosphoELM]; Thr199 [phosphoELM]; Ser403 [HPRD, PhosphoSite, phosphoELM]; Ser404 [HPRD, PhosphoSite, phosphoELM]; Thr416 [HPRD, PhosphoSite, phosphoELM]; Thr480 [phosphoELM]; Ser625 [HPRD, PhosphoSite, phosphoELM]
69. LMNB1: Ser396 [HPRD, PhosphoSite, phosphoELM]; Ser406 [PhosphoSite, phosphoELM]
70. MAPT: Ser258 [PhosphoSite]; Ser293 [PhosphoSite]; Ser324 [PhosphoSite, SIGNOR; PMID 10090741]; Ser352 [PhosphoSite]; Ser593 [HPRD, PhosphoSite, phosphoELM]; Ser628 [HPRD, PhosphoSite]; Ser659 [HPRD, PhosphoSite]; Ser687 [HPRD, PhosphoSite, phosphoELM]
71. MARCKS: Ser159 [HPRD, PhosphoSite, phosphoELM]; Ser163 [HPRD, PhosphoSite, phosphoELM]; Ser167 [HPRD, PhosphoSite, phosphoELM]; Ser170 [HPRD, PhosphoSite, phosphoELM]
72. MEP1B: Ser687 [HPRD, PhosphoSite, phosphoELM]
73. MET: Ser1003 [HPRD, PhosphoSite, phosphoELM]
74. MMP14: Thr567 [PhosphoSite]
75. MYH9: Ser1916 [PhosphoSite, phosphoELM]
76. MYOD1: Thr115 [HPRD, PhosphoSite, phosphoELM]
77. NADK: Ser46 [PhosphoSite]; Ser64 [PhosphoSite]
78. NCF4: Thr154 [HPRD, PhosphoSite, phosphoELM]
79. NFE2L2: Ser40 [HPRD, PhosphoSite, phosphoELM]
80. NGFR: Ser277 [PhosphoSite]
81. NOS3: Thr495 [SIGNOR; PMID 24379783]
82. NPM1: Ser227 [HPRD, PhosphoSite, phosphoELM]
83. NRGN: Ser36 [HPRD, KEA, PhosphoSite, REACH, SIGNOR, phosphoELM; PMID 8080473, 21489406]
84. OCLN: Ser340 [HPRD, KEA, PhosphoSite, SIGNOR, phosphoELM; PMID 11502742]
85. OPRD1: Ser344 [HPRD, phosphoELM]
86. PA2G4: Ser363 [HPRD, KEA, PhosphoSite, SIGNOR; PMID 11325528, 20068231]; Thr366 [HPRD, KEA, PhosphoSite, SIGNOR; PMID 11325528]
87. PAM: Ser930 [HPRD, PhosphoSite, phosphoELM]; Ser935 [HPRD, phosphoELM]
88. PEA15: Ser104 [HPRD, PhosphoSite, phosphoELM]
89. PEBP1: Ser153 [HPRD, KEA, PhosphoSite, SIGNOR, phosphoELM; PMID 12551925, 14654844, 20068231, 20166139]
90. PLCB1: Ser887 [HPRD, PhosphoSite, phosphoELM]
91. PLEK: Ser113 [HPRD, PhosphoSite, phosphoELM]; Thr114 [HPRD, PhosphoSite, phosphoELM]; Ser117 [HPRD, PhosphoSite, phosphoELM]
92. PRKCG: Thr655 [KEA; PMID 15964845]; Thr674 [KEA; PMID 15964845]
93. PRKD1: Ser249 [HPRD, PhosphoSite, phosphoELM]
94. PSEN1: Ser346 [SIGNOR; PMID 14576165]
95. PTGER4: Ser259 [phosphoELM]; Ser354 [phosphoELM]; Ser430 [phosphoELM]; Thr433 [phosphoELM]; Ser460 [phosphoELM]; Ser484 [phosphoELM]
96. PTPN1: Ser378 [HPRD, PhosphoSite, phosphoELM]
97. PTPN12: Ser39 [HPRD, PhosphoSite, phosphoELM]; Ser435 [HPRD, PhosphoSite, phosphoELM]
98. PTPRC: Ser1009 [HPRD, PhosphoSite, phosphoELM]
99. RAF1: Ser497 [SIGNOR; PMID 8288587]; Ser499 [HPRD, PhosphoSite, phosphoELM]; Ser619 [SIGNOR; PMID 8288587]
100. RGS19: Thr201 [HPRD, PhosphoSite, phosphoELM]
101. RPS6KB2: Ser473 [KEA, PhosphoSite, SIGNOR, phosphoELM; PMID 12529391]
102. SDC2: Ser187 [HPRD, KEA, PhosphoSite, SIGNOR, phosphoELM; PMID 19901323, 9244383]; Ser188 [HPRD, KEA, PhosphoSite, SIGNOR, phosphoELM; PMID 19901323, 9244383]
103. STK17B: Ser351 [SIGNOR; PMID 18084041]
104. STXBP1: Ser306 [HPRD, KEA, SIGNOR; PMID 12519779, 8631738]; Ser313 [HPRD, KEA, SIGNOR; PMID 12519779, 12950453, 8631738]
105. TAGLN: Ser181 [HPRD, PhosphoSite, phosphoELM]
106. TFRC: Ser24 [HPRD, PhosphoSite, phosphoELM]
107. TNNI3: Ser42 [SIGNOR; PMID 15769444]; Ser44 [SIGNOR; PMID 15769444]
108. TOP2A: Ser29 [HPRD, KEA, PhosphoSite, SIGNOR, phosphoELM; PMID 12569090, 18691976, 19007248, 19691289, 7499337, 17081983, 96081879]
109. VPS72: Ser132 [phosphoELM]
110. VTN: Ser381 [HPRD, KEA, PhosphoSite, SIGNOR; PMID 9030777]
111. XK: Ser63 [HPRD, phosphoELM]